GATM (Homo sapiens): relations recorded in KEGG
Pathway Commons derived these pairs by rule from the database's reactions. Any PMIDs belong to those reactions, and may not test the pair.

GATM catalyses a step that follows the step catalysed by GLDC.
GATM catalyses a step that precedes the step catalysed by GARS1; RARS1; RARS2.